perfluoroheptanesulfonic acid
Homo sapiens, Comparative Toxicogenomics Database, MeSH C000720115

Perfluoroheptanesulfonic acid results in decreased activity of protein:
- HSD11B2 (PMID 36878351)

Perfluoroheptanesulfonic acid affects the expression of protein:
- SSC4D (PMID 38537583)

Interactions in context:
- [Water Pollutants, Chemical results in increased abundance of perfluoroheptanesulfonic acid] which results in decreased secretion of IL1B protein (PMID 35065522)

Effects on cell and tissue processes:
- perfluoroheptanesulfonic acid results in decreased cellular metabolic process, in Hepatocytes, Cell Line (PMID 36864359)
- [perfluoroheptanesulfonic acid affects cholesterol homeostasis] which results in increased abundance of Cholesterol, in Serum (PMID 36174755)
- [perfluoroheptanesulfonic acid affects cholesterol homeostasis] which results in increased abundance of Cholesterol, LDL, in Serum (PMID 36174755)
- [[Water Pollutants, Chemical results in increased abundance of perfluoroheptanesulfonic acid] which results in increased negative regulation of interleukin-1 beta production] which results in decreased secretion of IL1B protein, in Serum (PMID 35065522)
